MNXR179712: gamma-glutamyl hydrolase, putative / gamma-Glu-X carboxypeptidase, putative / conjugase, putative

Reaction: tetrahydrofolyl-poly(glutamic acid) macromolecule = (6S)-5,6,7,8-tetrahydrofolate + Poly-gamma-D-glutamate
Not balanced or not checked.
Compounds:
- tetrahydrofolyl-poly(glutamic acid) macromolecule (MNXM1103840; chebi:28624), C24H30N8O9, charge 0, SMILES NC1=NC2=C(NC(CNC3=CC=C(C(=O)NC(CCC(=O)NC(CCC(=O)O)C(=O)O)C(=O)O)C=C3)CN2)C(=O)N1
- (6S)-5,6,7,8-tetrahydrofolate (MNXM1103936; chebi:57453), C19H21N7O6, charge -2, SMILES NC1=NC2=C(N[C@@H](CNC3=CC=C(C(=O)N[C@@H](CCC(=O)[O-])C(=O)[O-])C=C3)CN2)C(=O)N1
- Poly-gamma-D-glutamate (MNXM93830; seedM:cpd12759)
EC numbers: 3.4.19.9 (folate gamma-glutamyl hydrolase)

The same reaction in each source database:
- ModelSEED rxn31251 (gamma-glutamyl hydrolase, putative / gamma-Glu-X carboxypeptidase, putative / conjugase, putative; R_R04242_c): H+ + THF-L-glutamate = Tetrahydrofolate + Poly-gamma-D-glutamate
